Pathway: L-isoleucine biosynthesis
Organism: Ruegeria sp. (strain TM1040) (Silicibacter sp.)

Class: Amino-acid biosynthesis

Sub-pathway: L-isoleucine from 2-oxobutanoate
Step 2 of 4: Ketol-acid reductoisomerase (NADP(+)), gene ilvC (TM1040_2303), UniProt Q1GE81, EC 1.1.1.86
  (2R)-2,3-dihydroxy-3-methylbutanoate + NADP(+) = (2S)-2-acetolactate + NADPH + H(+) [RHEA:22068]
  (2R,3R)-2,3-dihydroxy-3-methylpentanoate + NADP(+) = (S)-2-ethyl-2-hydroxy-3-oxobutanoate + NADPH + H(+) [RHEA:13493]
  Cofactors: Mg(2+)
  Function: Involved in the biosynthesis of branched-chain amino acids (BCAA). Catalyzes an alkyl-migration followed by a ketol-acid reduction of (S)-2-acetolactate (S2AL) to yield (R)-2,3-dihydroxy-isovalerate. In the isomerase reaction, S2AL is rearranged via a Mg-dependent methyl migration to produce 3-hydroxy-3-methyl-2-ketobutyrate (HMKB). In the reductase reaction, this 2-ketoacid undergoes a metal-dependent reduction by NADPH to yield (R)-2,3-dihydroxy-isovalerate.
  Evidence for the pathway: by sequence model
Step 3 of 4: Dihydroxy-acid dehydratase, gene ilvD (TM1040_2486), UniProt Q1GDP8, EC 4.2.1.9
  (2R)-2,3-dihydroxy-3-methylbutanoate => 3-methyl-2-oxobutanoate + H2O [RHEA:24809]
  (2R,3R)-2,3-dihydroxy-3-methylpentanoate => (S)-3-methyl-2-oxopentanoate + H2O [RHEA:27694]
  Cofactors: [2Fe-2S] cluster, Mg(2+)
  Function: Functions in the biosynthesis of branched-chain amino acids. Catalyzes the dehydration of (2R,3R)-2,3-dihydroxy-3-methylpentanoate (2,3-dihydroxy-3-methylvalerate) into 2-oxo-3-methylpentanoate (2-oxo-3-methylvalerate) and of (2R)-2,3-dihydroxy-3-methylbutanoate (2,3-dihydroxyisovalerate) into 2-oxo-3-methylbutanoate (2-oxoisovalerate), the penultimate precursor to L-isoleucine and L-valine, respectively.
  Evidence for the pathway: by sequence model
